One subsystem of OptFlux repository model AraGEM, a genome-scale metabolic model of Arabidopsis thaliana: 1 reaction and 6 genes.

reaction | equation | compartment | EC | gene rule | PMID
Pyrophosphate phosphohydrolase | Pyrophosphate_c + H2O_c -> 2 Orthophosphate_c | cytosol | 3.6.1.1 | PPa1 or AVP1 or PPa2 or PPa3 or PPa4 or PPa5 | -

Subsystem: Pyrophosphate hydrolysis